Regulation of HIF pathway
Hypoxia, Metabolism and Immune Cell Function. Ewelina Krzywinska, et al. Biomedicines. 2018 Jun;6(2):56. PMC6027519, F1

Regulation of HIF pathway. Under normoxia, PHDs (PHD1, PHD2 and PHD3) and factor inhibiting hypoxia-inducible factor (FIH) hydroxylate the HIF-1α and HIF-2α. This hydroxylation facilitates HIFα binding to the von Hippel-Lindau (VHL) E3 ubiquitin ligase complex, leading to fast ubiquitination and proteasomal degradation. During hypoxia, PHDs and FIH are inhibited by the absence of oxygen, in consequences, hypoxia reduces HIFα hydroxylation and leading to HIFα stabilization and activation. Once stabilized, HIFα subunit is translocated to the nucleus, where formed a complex with HIF-1β, then recruit coactivator p300/CBP, and upon binding to the consensus hypoxia response elements (HRE) within target genes, involved in a large type of processes, as cellular metabolism, proliferation, differentiation, cell survival, migration, apoptosis or angiogenesis.

Possible Homo sapiens genes, matched automatically to the figure's text: OPN1LW, EPAS1, EP300, ARNT, HIF1A, EGLN2, EGLN1, EGLN3
